Kinetic measurements of one enzymatic reaction
Macaca fascicularis: aldehyde oxidase (EC 1.2.3.1), AOX1 (Q5FB27). Source: Cloning, expression, and characterization of male cynomolgus monkey liver aldehyde oxidase (PMID 17603152).
  forward direction; tissue liver; rate law Michaelis-Menten; pH 6, 37 °C; concentration(4-[[(7S)-7-Hydroxy-6,7-dihydro-5H-cyclopenta[e]pyrimidin-4-yl]amino]benzonitrile) 3.1e-06 to 0.0002 M, Vmax 1.073e-08 ± 7.933e-10 mol s^-1 g^-1, Km(4-[[(7S)-7-Hydroxy-6,7-dihydro-5H-cyclopenta[e]pyrimidin-4-yl]amino]benzonitrile) 3.63e-06 ± 3.4e-07 M, concentration(unknown compound) 8 mg/ml, Vmax/Km(4-[[(7S)-7-Hydroxy-6,7-dihydro-5H-cyclopenta[e]pyrimidin-4-yl]amino]benzonitrile) 0.002983 ± 0.0002917 l g^-1 s^-1
  forward direction; tissue liver; rate law Michaelis-Menten; pH 6, 37 °C; Vmax/Km(4-[[(7S)-7-Hydroxy-6,7-dihydro-5H-cyclopenta[e]pyrimidin-4-yl]amino]benzonitrile) 0.000945 ± 6.433e-05 l g^-1 s^-1, concentration(unknown compound) 8 mg/ml, Km(4-[[(7S)-7-Hydroxy-6,7-dihydro-5H-cyclopenta[e]pyrimidin-4-yl]amino]benzonitrile) 6.18e-05 ± 3.45e-06 M, Vmax 5.757e-08 ± 1.07e-08 mol s^-1 g^-1, concentration(4-[[(7S)-7-Hydroxy-6,7-dihydro-5H-cyclopenta[e]pyrimidin-4-yl]amino]benzonitrile) 3.1e-06 to 0.0002 M
  forward direction; tissue liver; rate law Michaelis-Menten; recombinant; pH 6, 37 °C; concentration(unknown compound) 0.002 to 0.008 mg/ml, Vmax/Km(4-[[(7S)-7-Hydroxy-6,7-dihydro-5H-cyclopenta[e]pyrimidin-4-yl]amino]benzonitrile) 6.333e-05 ± 1.967e-05 l g^-1 s^-1, Km(4-[[(7S)-7-Hydroxy-6,7-dihydro-5H-cyclopenta[e]pyrimidin-4-yl]amino]benzonitrile) 7.54e-05 ± 1.62e-05 M, Vmax 4.783e-09 ± 9.333e-11 mol s^-1 g^-1, concentration(4-[[(7S)-7-Hydroxy-6,7-dihydro-5H-cyclopenta[e]pyrimidin-4-yl]amino]benzonitrile) 3.1e-06 to 0.0002 M
  forward direction; tissue liver; rate law Michaelis-Menten; recombinant; pH 6, 37 °C; Vmax/Km(4-[[(7S)-7-Hydroxy-6,7-dihydro-5H-cyclopenta[e]pyrimidin-4-yl]amino]benzonitrile) 0.0003583 ± 7.5e-05 l g^-1 s^-1, Km(4-[[(7S)-7-Hydroxy-6,7-dihydro-5H-cyclopenta[e]pyrimidin-4-yl]amino]benzonitrile) 2.7e-06 ± 3.2e-07 M, concentration(unknown compound) 0.002 to 0.008 mg/ml, concentration(4-[[(7S)-7-Hydroxy-6,7-dihydro-5H-cyclopenta[e]pyrimidin-4-yl]amino]benzonitrile) 3.1e-06 to 0.0002 M, Vmax 9.7e-10 ± 1.283e-10 mol s^-1 g^-1
Rattus norvegicus: aldehyde oxidase (EC 1.2.3.1), Aox1 (Q9Z0U5). Source: Cloning, expression, and characterization of male cynomolgus monkey liver aldehyde oxidase (PMID 17603152).
  forward direction; tissue liver; rate law Michaelis-Menten; recombinant; pH 6, 37 °C; Vmax/Km(4-[[(7S)-7-Hydroxy-6,7-dihydro-5H-cyclopenta[e]pyrimidin-4-yl]amino]benzonitrile) 6.483e-05 ± 4.167e-06 l g^-1 s^-1, concentration(unknown compound) 0.002 to 0.008 mg/ml, Vmax 1.497e-09 ± 2.417e-10 mol s^-1 g^-1, Km(4-[[(7S)-7-Hydroxy-6,7-dihydro-5H-cyclopenta[e]pyrimidin-4-yl]amino]benzonitrile) 2.38e-05 ± 5.56e-06 M, concentration(4-[[(7S)-7-Hydroxy-6,7-dihydro-5H-cyclopenta[e]pyrimidin-4-yl]amino]benzonitrile) 3.1e-06 to 0.0002 M
  forward direction; tissue liver; rate law Michaelis-Menten; pH 6, 37 °C; concentration(4-[[(7S)-7-Hydroxy-6,7-dihydro-5H-cyclopenta[e]pyrimidin-4-yl]amino]benzonitrile) 3.1e-06 to 0.0002 M, Km(4-[[(7S)-7-Hydroxy-6,7-dihydro-5H-cyclopenta[e]pyrimidin-4-yl]amino]benzonitrile) 9e-05 M, concentration(unknown compound) 8 mg/ml, Vmax/Km(4-[[(7S)-7-Hydroxy-6,7-dihydro-5H-cyclopenta[e]pyrimidin-4-yl]amino]benzonitrile) 6.167e-05 l g^-1 s^-1, Vmax 5.55e-09 mol s^-1 g^-1

Reaction: H2O + O2 + 4-[[(7S)-7-Hydroxy-6,7-dihydro-5H-cyclopenta[e]pyrimidin-4-yl]amino]benzonitrile <-> H2O2 + Oxidized 4-[[(7S)-7-hydroxy-6,7-dihydro-5H-cyclopenta[e]pyrimidin-4-yl]amino]benzonitrile (SABIO-RK)